Vicious circle between CELCs and macrophages
Interactions between Macrophages and Cyst-Lining Epithelial Cells Promote Kidney Cyst Growth in Pkd1-Deficient Mice. Yang Yang, et al. J Am Soc Nephrol. 2018 Sep;29(9):2310-2325. PMC6115670, Figure 7

Vicious circle between CELCs and macrophages. (A) CELCs secrete L-LA to promote the differentiation of macrophages. (B) L-LA induced macrophages to upregulate ARG1 and activate the arginine-polyamine metabolic pathway. (C) Polyamine stimulates CLEC proliferation. (D) ARG1 stimulates CLEC proliferation (requires further verification). (E) Proliferative CLECs produce more L-LA in the microenvironment. (F) Nor-NOHA can disrupt the synthesis of polyamine. MACs, macrophages; L-LA, L–lactic acid.

Candidate Homo sapiens genes, from OCR of the figure and alias matching: PKD1, MARCKS, ARG1
